Relations of Homo sapiens NIPBL-DT in Comparative Toxicogenomics Database, through Pathway Commons

NIPBL-DT is affected by N,N-diethyl-m-toluamide [PMID 28991164]; acrolein [PMID 32699268]; alpha-pinene [PMID 32699268]; fipronil [PMID 28991164]; ozone [PMID 32699268]; versicolorin A [PMID 32106047]; volatile organic compound [PMID 32699268].